Regulon: Fur regulon
Species: Acetobacter pasteurianus IFO 3283-01
Database: RegPrecise 3
Biological process: Iron homeostasis
Effector: Iron ion, (Fe2+)
Regulator family: FUR
Regulator locus tag: APA01_03060
Regulog: Fur - Rhodospirillales
Regulator type: Transcription factor
Regulation mode: repressor (activator)
Size: 21 genes in 13 operons
Method: comparative genomics reconstruction; positions are relative to the first gene's start codon

Regulated operons:
Operon bphO
  Sites: AATGAGAATCATTATTATT at -139 (score 5.2); CATGATTATCATTTGCGTT at -76 (score 4)
  bphO (APA01_14070): Heme oxygenase
Operon fcuA
  Site: CTTGCAATTTATTCTTAGT at -62 (score 4.2)
  fcuA (APA01_15330): TonB-dependent siderophore receptor
Operon bfd
  Site: ATTGCGATTCATTCTTATT at -69 (score 5.2)
  bfd (APA01_04500): Bacterioferritin-associated ferredoxin
Operon SSF49503-mtr2-COG3470
  Site: TTTGACAATGATTCGCACT at -38 (score 4.6)
  SSF49503 (APA01_25250): Cupredoxin
  mtr2 (APA01_25260): High-affinity Fe2+/Pb2+ permease
  COG3470 (APA01_25270): Uncharacterized protein probably involved in high-affinity Fe2+ transport
Operon APA01_21510-APA01_21520
  Site: AATGCTATGAATACGCATT at -143 (score 4.4)
  APA01_21510: Predicted iron-dependent peroxidase, Dyp-type family
  APA01_21520: Encapsulating protein for a DyP-type peroxidase or ferritin-like protein oligomers
Operon omp1
  Site: CTTGCAAATGATTCTCAAT at -72 (score 5.3)
  omp1 (APA01_04950): TonB-dependent siderophore receptor
Operon omp5
  Sites: TATGATATTGATAATCATT at -115 (score 4.4); GATGAGAATGATTATCAGG at -86 (score 4.7)
  omp5 (APA01_22280): TonB-dependent siderophore receptor
Operon fhuA
  Site: GATGCGAATGATTTTCATT at -48 (score 5.5)
  fhuA (APA01_13620): TonB-dependent siderophore receptor
Operon omp7
  Sites: AACGCAAATGATAATCATG at -102 (score 4); AATAATAATGATTCTCATT at -39 (score 5.2)
  omp7 (APA01_14060): TonB-dependent siderophore receptor
Operon omp2-APA01_15430
  Sites: ATTGCGAATCATTCGCGAC at -65 (score 5.1); TATGCAACTGATTCGCATT at -38 (score 5.3)
  omp2 (APA01_15440): TonB-dependent siderophore receptor
  APA01_15430: 2OG-Fe(II) oxygenase
Operon exbB-exbD-tonB
  Site: GATGATAGTGATTCGCACT at -148 (score 4.8)
  exbB (APA01_22290): biopolymer transport ExbB protein
  exbD (APA01_22300): biopolymer transport ExbD protein
  tonB (APA01_22310): Ferric siderophore transport system, periplasmic binding protein TonB
Operon fecI3-fecR3
  Site: ATTAAGAAGTAATCTCAAT at -270 (score 4.4)
  fecI3 (APA01_15880): DNA-directed RNA polymerase specialized sigma subunit, sigma24 homolog
  fecR3 (APA01_15870): Fe2+-dicitrate sensor, membrane component
Operon fecI3-fecR3
  Site: ATTAAGAATGAGTTGCATA at -60 (score 4.6)
  fecI3 (APA01_13610): DNA-directed RNA polymerase specialized sigma subunit, sigma24 homolog
  fecR3 (APA01_13600): Fe2+-dicitrate sensor, membrane component
